Reaction: NAD(P) (MNXM137) + 2 a reduced rubredoxin (MNXM739106) = NAD(P)H (MNXM162231) + 2 an oxidized rubredoxin (MNXM739054)
Not balanced or not checked.

The same reaction in each source database:
- MetaCyc: 2 a reduced rubredoxin + NAD(P)+ + H+ <= 2 an oxidized rubredoxin + NAD(P)H

Names: rubredoxin--NAD(P)(+) reductase
EC numbers: 1.18.1.4 (rubredoxin--NAD(P)(+) reductase)
Source identifiers: MetaCyc RUBREDOXIN--NADP+-REDUCTASE-RXN
MetaNetX MNXR116265
